Pathway figure: To explore immune synergistic function of Quercetin in inhibiting breast cancer cells
Paper: To explore immune synergistic function of Quercetin in inhibiting breast cancer cells. Dan Qiu, et al. Cancer Cell Int. 2021;21:632. PMC8626953, F1
Possible Homo sapiens genes, matched automatically to the figure's text: WAS, JAK2, STAT1
Possible Mus musculus genes, matched automatically to the figure's text: Was, Jak2, Stat1

Caption: Schematic diagram of the study. Potential target genes were predicted and disease target genes were screened according to the structure of Que. Flow cytometry was used to detect the apoptotic effect of Que on breast tumor cells and IC50 was obtained by MTT method. PBMCs were isolated from peripheral blood of normal subjects by density gradient centrifugation. In vitro amplification was performed using anti-human TCR γδ monoclonal antibody and Que intervention. Flow cytometry was used to detect the changes of γδ T cell subsets. Que and γδ T cells were co-cultured with breast tumor cells, and the specific killing of γδ T cells on breast tumor cells was determined by flow cytometry. Finally, western blot was used to detect the expression of potentially related JAK/STAT1 signaling pathway proteins between Que and prebreast cancer
